5-Methyl-H4MPT (cpd02737) in ModelSEED biochemistry

formula C31H44N6O16P, charge -3, mass 787.0; SMILES C[C@@H]1Nc2nc(N)[nH]c(=O)c2N(C)[C@H]1[C@@H](C)Nc1ccc(C[C@H](O)[C@H](O)[C@H](O)CO[C@H]2O[C@H](COP(=O)([O-])O[C@@H](CCC(=O)[O-])C(=O)[O-])[C@@H](O)[C@H]2O)cc1; InChIKey SWBKYDXMQNCIAW-ZQPYBXQSSA-K

Synonyms: 1-(4-{(1R)-1-[(6S,7S)-2-amino-5,7-dimethyl-4-oxo-3,4,5,6,7,8-hexahydropteridin-6-yl]ethylamino}phenyl)-1-deoxy-5-O-[5-O-({[(1S)-1,3-dicarboxylatopropyl]oxy}phosphinato)-alpha-D-ribofuranosyl]-D-ribitol; 5-Methyl-5,6,7,8-tetrahydromethanopterin; 5-Methyl-THMPT; 5-Methyltetrahydromethanopterin; 5-methyl-5,6,7,8-tetrahydromethanopterin; 5-methyl-5,6,7,8-tetrahydromethanopterin trianion; 5-methyl-THMPT; 5-methyl-tetrahydromethanopterin

KEGG C04488; MetaCyc METHYL-THMPT; ChEBI 58116

Formed in:
- Reduced coenzyme F420 + 5,10-Methylenetetrahydromethanopterin <=> Coenzyme F420 + 5-Methyl-H4MPT (rxn03085, EC 1.5.98.2, 1.5.99.11)
- Acetyl-CoA + H+ + H4MPT <=> CoA + CO + 5-Methyl-H4MPT (rxn15962, EC 1.2.7.4, 1.2.99.2)
- H4MPT => CoM + 5-Methyl-H4MPT (rxn45838, EC 2.1.1.86)
- H4MPT [inside] + 2 Na+ [outside] => 2 Na+ [inside] + CoM [inside] + 5-Methyl-H4MPT [inside] (rxn59322)
Consumed in:
- CoM + 5-Methyl-H4MPT => H4MPT + Methyl CoM (rxn03020, EC 2.1.1.86)
- 5-Methyl-H4MPT + Oxidized-Factor-F420 <=> 5,10-Methylenetetrahydromethanopterin + Reduced-Factor-F420 (rxn20192, EC 1.5.98.2, 1.5.99.11)
- H+ + 5-Methyl-H4MPT + oxidized coenzyme F420-(gamma-L-Glu)(n) <=> 5,10-Methylenetetrahydromethanopterin + reduced coenzyme F420-(gamma-L-Glu)(n) (rxn49390)
- 2 Na+ [inside] + CoM [inside] + 5-Methyl-H4MPT [inside] <=> H4MPT [inside] + 2 Na+ [outside] + Methyl CoM [inside] (rxn53511)